RP9: innate immunity interactions
Curated in InnateDB. Organism: Homo sapiens.

APP interacts with RP9 (physical association). protein array, PMID 21832049